Organism: Homo sapiens

Regulation collected from pathway and interaction resources:
[this gene product] ([this gene product]) activates [this gene product] [DIP, HINT, InnateDB, Kinexus, NetPath, PhosphoSite, SIGNOR, iPTMnet; PMID 24316379, 17141195, 17161373, 17312103, 20485341, 21220427, 25201411, 25870132, 26101573, 26101574, 26288698, 27476420, 28498658, 28501511, 28947151, 29172502, 29398441, 30679311, 31082230, 31484791, 31622099, 32184965, 32676146, 33091850, 33335659, 35439688, 35863718, 38228402, 18691976, 11960013, 12496252, 27876844, 24567333]
MYD88 (Myeloid differentiation primary response protein MyD88) activates [this gene product] [Cui2007, DIP, HINT, HPRD, InnateDB, IntAct, KEGG, KEGG-MEDICUS, Lit-BM-17, NetPath, SIGNOR, SPIKE, Wang; PMID 20485341, 24316379, 11960013, 12538665, 12860405, 15084582, 17486091, 18221795, 19167362, 20966070, 25502805, 25910212, 26871637, 12150927, 15905496, 31515488, 32296183, 17548806, 22011580, 24735611, 17507369, 12297423, 16189514, 16410796]
IRAK1 (Interleukin-1 receptor-associated kinase 1) acts on [this gene product] [HINT, HPRD, InnateDB, Lit-BM-17, Macrophage, NetPath, PhosphoPoint, SPIKE, Wang; PMID 11960013, 12538665, 12860405, 15084582, 16024789, 17276401, 18221795, 21903422, 15905496, 17785851, 19166926, 24735611, 14751757, 15292196, 12496252, 17145710]
IL1RL1 (Interleukin-1 receptor-like 1) activates [this gene product] [HINT, InnateDB, SIGNOR, SPIKE; PMID 12538665, 15084582, 16286016, 17145710]
IRAK3 (Interleukin-1 receptor-associated kinase 3) inhibits [this gene product] [Cui2007, SIGNOR, Wang; PMID 25290089]
Signalling regulators without a cited paper, each activates [this gene product]: TLR9 [Wang]
hsa-miR-132 targets the mRNA of [this gene product] [miRTarBase; PMID 23264652]
hsa-miR-212-3p targets the mRNA of [this gene product] [miRTarBase; PMID 23264652]
hsa-miR-378a-3p targets the mRNA of [this gene product] [miRTarBase; PMID 33261009]
Small molecules without a cited paper, each acts on [this gene product]: 123631, 3062316 [CancerDrugsDB]
Phosphorylation at Thr6 by [this gene product] [HPRD, KEA, PhosphoSite; PMID 18691976]
Phosphorylation at Ser8 by [this gene product] [KEA, PhosphoSite; PMID 17141195]
Phosphorylation at Ser114 by [this gene product] [KEA, PhosphoSite; PMID 17141195]
Phosphorylation at Ser150 by [this gene product] [HPRD, KEA, PhosphoSite; PMID 17141195]
Phosphorylation at Ser151 by [this gene product] [HPRD, KEA, PhosphoSite; PMID 17141195]
Phosphorylation at Ser152 by [this gene product] [HPRD, KEA, PhosphoSite, phosphoELM; PMID 17141195]
Phosphorylation at Thr208 by [this gene product] [KEA, PhosphoSite; PMID 17141195]
Phosphorylation at Thr209 by [this gene product] [KEA, PhosphoSite; PMID 17141195]
Phosphorylation at Thr342 by [this gene product] [KEA, PhosphoSite, RLIMS-P, SIGNOR; PMID 17141195, 24567333]
Phosphorylation at Thr345 by [this gene product] [KEA, PhosphoSite, REACH, RLIMS-P, SIGNOR; PMID 17141195, 24567333, 25034608, 33238146]
Phosphorylation at Ser346 by [this gene product] [KEA, PhosphoSite, REACH, SIGNOR; PMID 17141195, 24567333, 33238146]
Phosphorylation at Thr352 by [this gene product] [PhosphoSite]
Binding partners, no direction known: IL1R1 [InnateDB, Macrophage, NetPath, Wang; PMID 12609980, 15905496, 15292196, 17507369]; IL1RAP [NetPath, Wang; PMID 17507369]; IRAK2 [HINT, InnateDB, IntAct; PMID 20485341, 21903422, 24973222]

Intercellular roles and location: extracellular, intracellular, receptor
SIGNOR pathways: IL1 Signaling 
NetPath pathways: Advanced glycation end-products (AGE/RAGE); Interleukin-1 (IL-1)

Target: IRAK4
Identifier: Q9NWZ3
Protein name: Interleukin-1 receptor-associated kinase 4